Curated chemical-gene interactions, Comparative Toxicogenomics Database
Organism: Homo sapiens

Interactions in context:
- BCL2 protein affects the susceptibility to the compound (PMID 16603448)
- BCL2L1 protein affects the susceptibility to the compound (PMID 17033717)
- [the compound co-treated with Fluorouracil co-treated with Leucovorin] results in increased activity of CASP3 protein (PMID 12934351)
- MDM2 protein affects the susceptibility to the compound (PMID 13130078)

Effects on cell and tissue processes:
- the compound results in increased apoptotic DNA fragmentation, in Ovary, Cell Line, Tumor (PMID 11360641)
- the compound analog results in increased apoptotic process, in Lung, Cell Line, Tumor (PMID 24549232)
- [the compound co-treated with Fluorouracil co-treated with Leucovorin] results in increased apoptotic process, in Intestine, Large, Cells (PMID 12934351)
- the compound results in increased apoptotic process, in Ovary, Cell Line, Tumor (PMID 11360641)
- the compound results in increased apoptotic process, in Lung, Cell Line, Tumor (PMID 24549232)
- the compound analog affects cell population proliferation, in Lung, Cell Line, Tumor (PMID 24549232)
- the compound results in decreased cell population proliferation, in Ovary, Cell Line, Tumor (PMID 11360641)
- the compound results in decreased cell population proliferation, in Lung, Cell Line, Tumor (PMID 24549232)
- olomoucine promotes the reaction [the compound analog affects cell population proliferation], in Lung, Cell Line, Tumor (PMID 24549232)
- Roscovitine promotes the reaction [the compound analog affects cell population proliferation], in Lung, Cell Line, Tumor (PMID 24549232)
- the compound results in increased negative regulation of cell population proliferation, in Stomach, Cell Line, Tumor (PMID 22334414)
- the compound analog results in increased negative regulation of mitotic cell cycle, in Lung, Cell Line, Tumor (PMID 24549232)
- the compound results in increased negative regulation of mitotic cell cycle, in Lung, Cell Line, Tumor (PMID 24549232)

Compound: 10-hydroxycamptothecin (MeSH C028098)
